# CEP63-CEP152, centriole duplication regulatory complex
Organism: Homo sapiens
Complex Portal accession: CPX-19841
Assembly: Heterotetramer

The CEP63-CEP152 complex forms a ring-like structure around parental centrioles, a configuration that ensures normal neurodevelopment. The complex plays a critical role in the positive regulating centriole duplication, facilitating the recruitment of key centriole biogenesis proteins to the small pericentriolar material (PCM), helping to ensure the efficient loading of SAS6 (Q6UVJ0), a core structural component of the nascent procentriole. This is considered essential for initiating the formation of new centrioles.

Properties: CEP63 and CEP152 form a four-part alpha-helical structure that uses nearby hydrophobic regions to self-assemble into a larger cylindrical shape. This helps recruit other proteins, including PLK4 (O00444), which is essential for starting centriole duplication. Mutations that disrupt CEP63-CEP152 assembly impair the proper organization or localization of CEP152 around centrioles, which in turn prevents effective relocalization or recruitment of PLK4, thereby blocking centriole duplication.

Gene Ontology: centriole replication (GO:0007099); centrosome duplication (GO:0051298); centrosome (GO:0005813)

Components:
1. CEP152 (Centrosomal protein of 152 kDa, UniProt O94986), 2 copies
2. CEP63 (Centrosomal protein of 63 kDa, UniProt Q96MT8), 2 copies

Disease: Seckel syndrome [MONDO:0019342]: A rare autosomal recessive inherited syndrome caused by mutations in several genes including CEP152 and CEP63. It is characterized by intrauterine growth retardation, dwarfism, microcephaly, mental retardation, and a "bird-headed" facial appearance.
PDB structures: 6CSU, 6CSV
hu.MAP: huMAP3_04593.1
Evidence: physical interaction evidence used in manual assertion (ECO:0000353)
References: PMID 23936128, PMID 30858376, PMID 21983783